Mechanism of action of the nucleotide-binding oligomerization domain-like receptor (NLR) family pyrin domain containing 3 (NLRP3) inflammasome
The Roles of the NLRP3 Inflammasome in Neurodegenerative and Metabolic Diseases and in Relevant Advanced Therapeutic Interventions. Rameez Hassan Pirzada, et al. Genes (Basel). 2020 Feb;11(2):131. PMC7074480, F1

The mechanism of action of the nucleotide-binding oligomerization domain-like receptor (NLR) family pyrin domain containing 3 (NLRP3) inflammasome. The priming step involves the recognition of a pathogen-associated molecular pattern (PAMP) or a damage-associated molecular pattern (DAMP) by a specific pattern recognition receptors (PRR), which activates the NF-κB pathway to release precursor forms of IL-1β and IL-18 into the cytoplasm. NLRP3 is turned on by lysosome-mediated cathepsin B, K+ efflux, reactive oxygen species (ROS) production via dysfunctional mitochondria, the release of mitochondrial DNA in oxidized form, and alterations in Ca2+ concentration. The oligomerization and activation of NLRP3 take place after it interacts with the leucine-rich repeat (LRR) domain of NEK7. This event is followed by the cleavage of pro-caspase 1 into caspase 1, which converts pro-IL-1β and pro-IL-18 into their respective mature forms, which are finally released from the cell via pores generated by gasdermin D (GSDMD) (N-terminal fragments).

Automatic matches of the figure's words to Homo sapiens gene names (unchecked): GSDMD, NLRP3, IL16, NEK7
